Organism: Nitrosococcus oceani (strain ATCC 19707 / BCRC 17464 / JCM 30415 / NCIMB 11848 / C-107)

Sub-pathway: L-ectoine from L-aspartate 4-semialdehyde
Step 3 of 3: L-ectoine synthase, gene ectC (Noc_1028), UniProt Q3JCB0, EC 4.2.1.108
  (2S)-4-acetamido-2-aminobutanoate = L-ectoine + H2O [RHEA:17281]
  Function: Catalyzes the circularization of gamma-N-acetyl-alpha,gamma-diaminobutyric acid (ADABA) to ectoine (1,4,5,6-tetrahydro-2-methyl-4-pyrimidine carboxylic acid), which is an excellent osmoprotectant.
  Evidence for the pathway: by sequence model

Pathway: ectoine biosynthesis (amine and polyamine biosynthesis) in Nitrosococcus oceani (strain ATCC 19707 / BCRC 17464 / JCM 30415 / NCIMB 11848 / C-107).
